Left side:
- a ganglioside GM2 (d18:1(4E)) [β-D-GalNAc-(1→4)-[α-Neu5Ac-(2→3)]-β-D-Gal-(1→4)-β-D-Glc-(1↔1')-Cer(1−)]: CHEBI:71502; formula C50H85N3O26R, charge -1; SMILES *C(=O)N[C@@H](CO[C@@H]1O[C@H](CO)[C@@H](O[C@@H]2O[C@H](CO)[C@H](O[C@@H]3O[C@H](CO)[C@H](O)[C@H](O)[C@H]3NC(C)=O)[C@H](O[C@]3(C(=O)[O-])C[C@H](O)[C@@H](NC(C)=O)[C@H]([C@H](O)[C@H](O)CO)O3)[C@H]2O)[C@H](O)[C@H]1O)[C@H](O)/C=C/CCCCCCCCCCCCC
- H2O [water]: CHEBI:15377; formula H2O, charge 0; SMILES O
Right side:
- a ganglioside GA2 (d18:1(4E)) [N-acetyl-β-D-galactosaminyl-(1→4)-β-D-galactosyl-(1→4)-β-D-glucosylceramide]: CHEBI:27731; formula C39H69N2O18R, charge 0; SMILES *C(=O)N[C@@H](CO[C@@H]1O[C@H](CO)[C@@H](O[C@@H]2O[C@H](CO)[C@H](O[C@@H]3O[C@H](CO)[C@H](O)[C@H](O)[C@H]3NC(C)=O)[C@H](O)[C@H]2O)[C@H](O)[C@H]1O)[C@H](O)/C=C/CCCCCCCCCCCCC
- N-acetylneuraminate: CHEBI:35418; formula C11H18NO9, charge -1; SMILES CC(=O)N[C@H]1[C@H]([C@H](O)[C@H](O)CO)OC(O)(C(=O)[O-])C[C@@H]1O
Reaction SMILES (left to right): *C(=O)N[C@@H](CO[C@@H]1O[C@H](CO)[C@@H](O[C@@H]2O[C@H](CO)[C@H](O[C@@H]3O[C@H](CO)[C@H](O)[C@H](O)[C@H]3NC(C)=O)[C@H](O[C@]3(C(=O)[O-])C[C@H](O)[C@@H](NC(C)=O)[C@H]([C@H](O)[C@H](O)CO)O3)[C@H]2O)[C@H](O)[C@H]1O)[C@H](O)/C=C/CCCCCCCCCCCCC.[H]O[H]>>*C(=O)N[C@@H](CO[C@@H]1O[C@H](CO)[C@@H](O[C@@H]2O[C@H](CO)[C@H](O[C@@H]3O[C@H](CO)[C@H](O)[C@H](O)[C@H]3NC(C)=O)[C@H](O)[C@H]2O)[C@H](O)[C@H]1O)[C@H](O)/C=C/CCCCCCCCCCCCC.[H][C@@]1([C@H](O)[C@H](O)CO)OC(O)(C(=O)[O-])C[C@H](O)[C@H]1NC(C)=O
Status: approved, chemically balanced.

Enzymes curated in Swiss-Prot (6 proteins, 4 organisms):
- Homo sapiens (Human): NEU4, Sialidase-4 (Q8WWR8; physiological direction left-to-right; experimental; PMID:15847605); NEU3, Sialidase-3 (Q9UQ49; physiological direction left-to-right; by similarity)
- Mus musculus (Mouse): Neu4, Sialidase-4 (Q8BZL1; physiological direction left-to-right; by similarity); Neu3, Sialidase-3 (Q9JMH7; physiological direction left-to-right; experimental; PMID:11696012)
- Bos taurus (Bovine): NEU3, Sialidase-3 (O97859; physiological direction left-to-right; by similarity)
- Rattus norvegicus (Rat): Neu3, Sialidase-3 (Q99PW5; physiological direction left-to-right; by similarity)

Literature: PMID:11696012

These participants make up RHEA:48068: a ganglioside GM2 (d18:1(4E)) + H2O = a ganglioside GA2 (d18:1(4E)) + N-acetylneuraminate
Specific form of: a ganglioside GM2 + H2O = a ganglioside GA2 + N-acetylneuraminate (RHEA:48172)
General form of 1 reaction(s):
- ganglioside GM2 (d18:1(4E)/18:0) + H2O = ganglioside GA2 (d18:1(4E)/18:0) + N-acetylneuraminate (RHEA:47920)
